Reaction: UDP-N-acetyl-alpha-D-galactosamine + GM3 = UDP + N-Acetyl-D-galactosaminyl-(N-acetylneuraminyl)-D-galactosyl-D-glucosylceramide
Not balanced or not checked.
Compounds:
- UDP-N-acetyl-alpha-D-galactosamine (MNXM1100890; chebi:67138), C17H25N3O17P2, charge -2, SMILES CC(=O)N[C@H]1[C@@H](OP(=O)([O-])OP(=O)([O-])OC[C@H]2O[C@@H](N3C=CC(=O)NC3=O)[C@H](O)[C@@H]2O)O[C@H](CO)[C@H](O)[C@@H]1O
- GM3 (MNXM1371879; keggC:C04730), C42H73N2O21*, charge 0, SMILES [*]C(=O)N[C@@H](CO[C@@H]1O[C@H](CO)[C@@H](O[C@@H]2O[C@H](CO)[C@H](O)[C@H](O[C@]3(C(=O)O)C[C@H](O)[C@@H](NC(C)=O)[C@H]([C@H](O)[C@H](O)CO)O3)[C@H]2O)[C@H](O)[C@H]1O)[C@H](O)/C=C/CCCCCCCCCCCCC
- UDP (MNXM1102128; chebi:58223), C9H11N2O12P2, charge -3, SMILES O=C1C=CN([C@@H]2O[C@H](COP(=O)([O-])OP(=O)([O-])[O-])[C@@H](O)[C@H]2O)C(=O)N1
- N-Acetyl-D-galactosaminyl-(N-acetylneuraminyl)-D-galactosyl-D-glucosylceramide (MNXM1103863; keggC:C04884), C50H86N3O26*, charge 0, SMILES [*]C(=O)N[C@@H](CO[C@@H]1O[C@H](CO)[C@@H](O[C@@H]2O[C@H](CO)[C@H](O[C@@H]3O[C@H](CO)[C@H](O)[C@H](O)[C@H]3NC(C)=O)[C@H](O[C@]3(C(=O)O)C[C@H](O)[C@@H](NC(C)=O)[C@H]([C@H](O)[C@H](O)CO)O3)[C@H]2O)[C@H](O)[C@H]1O)[C@H](O)/C=C/CCCCCCCCCCCCC

The same reaction in each source database:
- KEGG: UDP-N-acetyl-D-galactosamine + GM3 <=> UDP + N-Acetyl-D-galactosaminyl-(N-acetylneuraminyl)-D-galactosyl-D-glucosylceramide

Names: (N-acetylneuraminyl)-galactosylglucosylceramide N-acetylgalactosaminyltransferase
EC numbers: 2.4.1.92 ((N-acetylneuraminyl)-galactosylglucosylceramide N-acetylgalactosaminyltransferase)
Source identifiers: KEGG R04584
MetaNetX MNXR198561
